Reaction: beta-nicotinamide D-riboside (MNXM1101283) + 2-demethylmenaquinol-8 (MNXM558) = H(+) (MNXM1) + 2-demethylmenaquinone-8 (MNXM2178) + 1-(beta-D-ribofuranosyl)-1,4-dihydronicotinamide (MNXM6592)
Mass and charge balanced.
Compounds:
- beta-nicotinamide D-riboside (MNXM1101283; chebi:15927), C11H15N2O5, charge 1, SMILES NC(=O)C1=C[N+]([C@@H]2O[C@H](CO)[C@@H](O)[C@H]2O)=CC=C1
- 2-demethylmenaquinol-8 (MNXM558; chebi:61873), C50H72O2, charge 0, SMILES CC(C)=CCC/C(C)=C/CC/C(C)=C/CC/C(C)=C/CC/C(C)=C/CC/C(C)=C/CC/C(C)=C/CC/C(C)=C/CC1=CC(O)=C2C=CC=CC2=C1O
- H(+) (MNXM1; mnx:PROTON), H, charge 1, SMILES [H+]
- 2-demethylmenaquinone-8 (MNXM2178; chebi:48455), C50H70O2, charge 0, SMILES CC(C)=CCC/C(C)=C/CC/C(C)=C/CC/C(C)=C/CC/C(C)=C/CC/C(C)=C/CC/C(C)=C/CC/C(C)=C/CC1=CC(=O)C2=CC=CC=C2C1=O
- 1-(beta-D-ribofuranosyl)-1,4-dihydronicotinamide (MNXM6592; chebi:55458), C11H16N2O5, charge 0, SMILES NC(=O)C1=CN([C@@H]2O[C@H](CO)[C@@H](O)[C@H]2O)C=CC1

The same reaction in each source database:
- ModelSEED: H+ + Reduced nicotinamide riboside + 2-Demethylmenaquinone 8 = N-Ribosylnicotinamide + 2-Demethylmenaquinol 8

Names: NAD(P)H:quinone oxidoreductase2 (misleading); 1-(beta-D-ribofuranosyl)-1,4-dihydronicotinamide:quinone oxidoreductase; 1.10.99.2-RXN.c.metaexp.CPD-12115_DEMETHYLMENAQUINONE; N-ribosyldihydronicotinamide dehydrogenase (quinone); NAD(P)H:quinone oxidoreductase-2 (misleading); NQO2; NRH:quinone oxidoreductase 2; QR2; quinone reductase 2; ribosyldihydronicotinamide dehydrogenase (quinone)
EC numbers: 1.10.99.2 (Transferred entry: 1.10.5.1)
Source identifiers: ModelSEED rxn35610
MetaNetX MNXR180989
